Organism: Mus musculus

Ligands in cell-cell communication lists:
1. Igf1 (Insulin-like growth factor 1): listed by Yuzwa 2016

Receptor: Igfbp6
Protein name: Insulin-like growth factor-binding protein 6